Organism: Homo sapiens

Complexes listed under this subunit:
1. [this subunit] x2 [PDB; PDB:2hw6, PDB:5wvd]

Subunit: MKNK1